a 2-acyl-sn-glycero-3-phospho-D-myo-inositol + H2O = 1D-myo-inositol 1-phosphate + a 2-acylglycerol + H(+)
Rhea reaction RHEA:86375

Left side:
- a 2-acyl-sn-glycero-3-phospho-D-myo-inositol [2-acyl-sn-glycero-3-phospho-1D-myo-inositol(1−)]: CHEBI:64872; formula C10H17O12PR, charge -1; SMILES *C(=O)O[C@H](CO)COP(=O)([O-])O[C@@H]1[C@H](O)[C@H](O)[C@@H](O)[C@H](O)[C@H]1O
- H2O [water]: CHEBI:15377; formula H2O, charge 0; SMILES O
Right side:
- 1D-myo-inositol 1-phosphate [1D-myo-inositol 1-phosphate(2−)]: CHEBI:58433; formula C6H11O9P, charge -2; SMILES O=P([O-])([O-])O[C@@H]1[C@H](O)[C@H](O)[C@@H](O)[C@H](O)[C@H]1O
- a 2-acylglycerol [2-monoglyceride]: CHEBI:17389; formula C4H7O4R, charge 0; SMILES [1*]C(=O)OC(CO)CO
- H(+) [hydron]: CHEBI:15378; formula H, charge 1; SMILES [H+]
Reaction SMILES (left to right): *C(=O)O[C@H](CO)COP(=O)([O-])O[C@@H]1[C@H](O)[C@H](O)[C@@H](O)[C@H](O)[C@H]1O.[H]O[H]>>O=P([O-])([O-])O[C@@H]1[C@H](O)[C@H](O)[C@@H](O)[C@H](O)[C@H]1O.[1*]C(=O)OC(CO)CO.[H+]
Status: approved, chemically balanced.
Gene Ontology function: GO:0140324 lysophospholipase C activity
General form of 1 reaction(s):
- 2-(5Z,8Z,11Z,14Z-eicosatetraenoyl)-sn-glycero-3-phospho-(1D-myo-inositol) + H2O = 2-(5Z,8Z,11Z,14Z-eicosatetraenoyl)-glycerol + 1D-myo-inositol 1-phosphate + H(+) (RHEA:86371)

Enzymes curated in Swiss-Prot (2 proteins, 2 organisms):
- Homo sapiens (Human): GDPD2, Glycerophosphodiester phosphodiesterase 3 (Q9HCC8; physiological direction left-to-right; experimental; PMID:32917725)
- Mus musculus (Mouse): Gdpd2, Glycerophosphodiester phosphodiesterase 3 (Q9ESM6; physiological direction left-to-right; by similarity)

Literature: PMID:32917725
